Emerging Roles of Aldehyde Dehydrogenase Isoforms in Anti-cancer Therapy Resistance
Emerging Roles of Aldehyde Dehydrogenase Isoforms in Anti-cancer Therapy Resistance. Michele Zanoni, et al. Front Med (Lausanne). 2022;9:795762. PMC8920988, F1

Aldehyde dehydrogenases (ALDHs) functional mechanisms. (A) ALDH in normal and cancer cells. Retinol (vitamin A) absorbed by normal and cancer cells is converted to retinal in the cytosol. ALDH enzymes oxidize retinal to retinoic acid (RA). RA can be secreted and diffused into neighboring cells or translocated into the nucleus where it binds to dimers of the retinoic acid receptor (RAR) and retinoic X receptor (RXR), inducing the expression of its downstream target genes that are involved in differentiation, apoptosis, and growth inhibition. In ER positive cancer cells, alternative RA signaling induces the expression of genes related to cell proliferation, stemness, tumor growth and anti-apoptosis. RARE (retinoic acid response elements). (B) ALDH and CSCs. The Wnt pathway directly regulates ALDH1A1 through β-catenin/TCF-dependent transcription, promoting drug resistance and stemness. TGF-β downregulating ALDH1A1 in Smad4- dependent manner. NOTCH signaling drives ALDH proteins deacetylation by SIRT2. In addition, ALDHs promote the oxidation of toxic reactive aldehydes into less toxic carboxylic acids limiting reactive oxygen species (ROS) production and lipid peroxidation. (C) ALDH and immune tolerance. Cancer cells with high ALDH levels release factors including RA that in turns increase ALDH levels in several cells of the TME including macrophages (M0), dendritic cells (DCs) and normal epithelial cells. The consequent RA production enhances Treg differentiation from CD4 + T cells; increasing their activity thus leading to immune tolerance.
